Organisms with evidence: Arabidopsis thaliana col, Corynebacterium sp., Escherichia coli K-12 substr. MG1655, Lactobacillus casei, Solanum lycopersicum
Source: MetaCyc

Reaction steps:
1. L-serine + a tetrahydrofolate <=> glycine + a 5,10-methylenetetrahydrofolate + H2O (EC 2.1.2.1)
   enzyme: serine hydroxymethyltransferase [Arabidopsis thaliana], encoded by SHM1 (At4g37930)
   enzyme: serine hydroxymethyltransferase [Saccharomyces cerevisiae], encoded by SHM2 (YLR058C), SHM1 (YBR263W)
   enzyme: 5,10-methylenetetrahydrofolate:glycine hydroxymethyltransferase, gene not recorded (protein serine hydroxymethyltransferase)
   enzyme: serine hydroxymethyltransferase, gene not recorded (protein serine hydroxymethyltransferase subunit); cofactors: a tetrahydrofolate; inhibited by glyoxylate, pyridoxal 5'-phosphate, Na+, K+, Ca2+
   enzyme: serine hydroxymethyltransferase [Homo sapiens], encoded by SHMT2 (P34897); located in mitochondrion
   enzyme: serine hydroxymethyltransferase [Mycoplasma pneumoniae], encoded by glyA (MPN_576); located in cytosol
   enzyme: serine hydroxymethyltransferase [Homo sapiens], encoded by SHMT1 (P34896); located in cytosol
   enzyme: serine hydroxymethyltransferase, gene not recorded
   enzyme: serine hydroxymethyltransferase [Hyphomicrobium methylovorum], encoded by glyA (P34895); cofactors: pyridoxal 5'-phosphate
   enzyme: 5,10-methylenetetrahydrofolate:glycine hydroxymethyltransferase [Escherichia coli], encoded by glyA (b2551); cofactors: pyridoxal 5'-phosphate; inhibited by methylmethanethiosulfonate, 5,5'-dithio-bis-2-nitrobenzoate, chloride (competitive), D-alanine; located in cytosol
   enzyme: serine hydroxymethyltransferase, gene not recorded; cofactors: pyridoxal 5'-phosphate; inhibited by pyridoxamine 5'-phosphate
   enzyme: serine hydroxymethyltransferase [Sinorhizobium meliloti], encoded by glyA1 (R01208); cofactors: pyridoxal 5'-phosphate
   enzyme: 5,10-methylenetetrahydrofolate:glycine hydroxymethyltransferase [Methylobacterium extorquens], encoded by glyA; located in cytosol
2. a 5,10-methylenetetrahydrofolate + L-glutamate + ATP => a 5,10-methylenetetrahydrofolate + ADP + phosphate (EC 6.3.2.17)
   enzyme: 5,10-methylene-tetrahydrofolate:L-glutamate γ-ligase (ADP-forming) [Corynebacterium sp.], encoded by folC (Q8NN38)
   enzyme: methylene-tetrahydrofolylpolyglutamate synthetase [Escherichia coli], encoded by folC (b2315); located in cytosol
   enzyme: 5,10-methylene-tetrahydrofolate:L-glutamate gamma-ligase (ADP-forming) [Lactobacillus casei], encoded by folC
3. a tetrahydrofolate + ATP + formate => an N10-formyltetrahydrofolate + ADP + phosphate (EC 6.3.4.3)
   enzyme: formate--tetrahydrofolate ligase [Clostridium cylindrosporum], encoded by fhs (Q07064); activated by K+ (allosteric), ammonium (allosteric); inhibited by phosphate
   enzyme: formyltetrahydrofolate synthetase [Moorella thermoacetica], encoded by ftfL (P21164)
   enzyme: formyltetrahydrofolate synthetase [Homo sapiens], encoded by MTHFD1 (P11586)
   enzyme: formate-tetrahydrofolate ligase [Methylobacterium extorquens], encoded by ftfL (MexAM1_META1p0329)
   enzyme: formyltetrahydrofolate synthetase [Arabidopsis thaliana], encoded by THFS
   enzyme: formyltetrahydrofolate synthetase [Spinacia oleracea], encoded by SFS1
4. an N10-formyltetrahydrofolate + L-glutamate + ATP => an N10-formyltetrahydrofolate + ADP + phosphate (EC 6.3.2.17)
   enzyme: folylpolyglutamate synthase [Homo sapiens], encoded by FPGS (Q05932); located in mitochondrion
   enzyme: 10-formyl-tetrahydrofolylpolyglutamate synthetase [Escherichia coli], encoded by folC (b2315); located in cytosol
   enzyme: N10-formyl-tetrahydrofolate:L-glutamate γ-ligase (ADP-forming) [Corynebacterium sp.], encoded by folC (Q8NN38); activated by Mg2+, K+
   enzyme: 10-formyltetrahydrofolate:L-glutamate ligase (ADP-forming) [Lactobacillus casei], encoded by folC
   enzyme: 10-formyltetrahydrofolate:L-glutamate ligase (ADP-forming) [Arabidopsis thaliana], encoded by DHFS/FPGS3; located in mitochondrion
   enzyme: 10-formyltetrahydrofolate:L-glutamate ligase (ADP-forming) [Arabidopsis thaliana], encoded by DHFS/FPGS2; located in chloroplast intermembrane space
   enzyme: 10-formyltetrahydrofolate:L-glutamate ligase (ADP-forming) [Arabidopsis thaliana], encoded by DHFS/FPGS4; located in cytosol
5. a tetrahydrofolate + L-glutamate + ATP => a tetrahydrofolate + ADP + phosphate (EC 6.3.2.17)
   enzyme: folylpoly-α-glutamate synthetase, gene not recorded
   enzyme: folylpolyglutamate synthase [Homo sapiens], encoded by FPGS (Q05932); located in mitochondrion
   enzyme: tetrahydropteroyl-γ-polyglutamate:L-glutamate γ-ligase (ADP-forming) [Corynebacterium sp.], encoded by folC (Q8NN38); activated by K+, Mg2+
   enzyme: folylpoly-γ-glutamate synthetase [Escherichia coli], encoded by folC (b2315); cofactors: Mg2+, K+; inhibited by 10-methyl-5,6,7,8-tetrahydropteroylglutamate, 7,8-dihydrofolate monoglutamate, 10-formyl-tetrahydropteroate, 5-methyltetrahydropteroyl mono-L-glutamate, 7,8-dihydropteroate; located in cytosol
   enzyme: folylpoly-alpha-glutamate synthetase [Lactobacillus casei], encoded by folC
   enzyme: folylpoly-alpha-glutamate synthetase [Arabidopsis thaliana], encoded by DHFS/FPGS4; located in cytosol
   enzyme: folylpoly-alpha-glutamate synthetase [Arabidopsis thaliana], encoded by DHFS/FPGS2; located in chloroplast intermembrane space
   enzyme: folylpoly-alpha-glutamate synthetase [Arabidopsis thaliana], encoded by DHFS/FPGS3; located in mitochondrion

Genes (16): SHM1, SHM2, SHMT2, glyA, SHMT1, glyA1, folC, fhs, ftfL, MTHFD1, THFS, SFS1, FPGS, DHFS/FPGS3, DHFS/FPGS2, DHFS/FPGS4

This is the pathway folate polyglutamylation

Identifier: PWY-2161
Pathway class: Folate Biosynthesis
Expected taxonomic range: Eukaryota; Bacteria; Archaea
References: PMID 2985605, 3536926, 10598551, 2688305, 11501996

Summary:
Folates are required in a variety of reactions (known as one-carbon metabolism) in both bacterial and mammalian tissues, where they act as carriers of one-carbon units in various oxidation states. These one-carbon units are utilized in the biosynthesis of various cellular components, including glycine, methionine, formylmethionine, thymidylate, pantothenate and purine nucleotides.

During folate biosynthesis (as described in superpathway of tetrahydrofolate biosynthesis and salvage) the enzyme EC 6.3.2.17, tetrahydrofolate synthase (encoded in Escherichia coli by folC) adds a glutamate residue to 7,8-dihydropteroate, resulting in 7,8-dihydrofolate, also known as H2PteGlu1. This molecule in turn is reduced by dihydrofolate reductase (FolA) to tetrahydrofolate (H4PteGlu1, or THF). THF can then be converted to several other folate molecules [PMID 11501996] (see folate transformations I).

However, most folate molecules are further modified in cells by successive additions of glutamate residues, forming folate polyglutamtes (or folylpoly-γ-glutamates). Most of the glutamates are added by γ-carboxy-linked polyglutamylation via an amide linkage to the γ-carboxylate group of the folate or folate derivative. Since these isopeptide bonds are not the normal amide bonds they are not hydrolyzed by peptidases or proteases that are specific for α-carboxyl-linked peptide bonds.

The addition of glutamyl residues probably occurs after the reduction of newly synthesized dihydrofolate to tetrahydrofolate and its conversion to other tetrahydrofolate derivatives.

Apparently, the glutamylation of folate residues serves several goals: it prevents the efflux of folates out of the cell, it increases the binding of folate cofactors to the enzymes of folate interconversion and biosynthesis, and in mammals, it allows the accumulation of folates in the mitochondria, which is required for glycine synthesis [PMID 10598551]. Folylpolyglutamates are generally better substrates for folate-dependent enzymes than their monoglutamyl counterparts. Km values decrease with increasing oligo-γ-glutamyl chain length [PMID 2688305]. At least in one case, the vitamin B12-independent methionine synthetase, there is an absolute requirement for the polyglutamate cofactor [PMID 2985605].

In addition, many folate enzymes are multifunctional and channel one-carbon units between reactions without achieving equilibrium with the cell medium. Therefore, the conjugated oligo-γ-glutamyl chain can potentially regulate the reaction rates, and allows channeling of the substrate between enzymes in a way which controls biosynthetic pathways [PMID 2688305].

Folylpoly-γ-glutamate synthetase (FPGS), the enzyme that catalyzes the conversion of folates to polyglutamates, has been purified from several organisms, including Escherichia coli [PMID 2985605]. It is a MgATP-dependent enzyme present in all cells. FPGS forms a complex with MgATP, a folate derivative, and glutamate, in an ordered manner whereby the three substrates are added sequentially [PMID 11501996]. In Escherichia coli, FPGS is a bi-functional enzyme, which also catalyzes the addition of glutamate to 7,8-dihydropteroate, generating 7,8,-dihydrofolate (dihydrofolate synthetase, (E.C# 6.3.2.12).

In exponentially growing cells of Escherichia coli folylpoly-γ- glutamates have short glutamate chain lengths: mono- and triglutamate derivatives are most abundant, with tetra-, penta- and hexaglutamate derivatives also present (in order of decreasing abundance). However, in stationary phase, cells contain longer-chain-length folypolyglutamates, with the predominant chain length containing six or seven glutamyl residues. These longer chains are generated by a second enzyme, which adds glutamate moieties in α-linkage to tetrahydropteroyl- triglutamates [PMID 3536926]. However, this enzyme has not been purified, nor has the gene encoding it been identified.

Both folylpolyglutamate synthetases can accept several different folate derivatives as substrates. It seems that the preferred substrate for the addition of a second glutamate residue is 10-formyl-THF (10-formyl-H4PteGlu1), while the preferred substrate for the addition of a third glutamate residue is the glutamated form of 5,10-methylene-THF (5,10-methylene-H4PteGlu2).
